Text mining of the figure suggests these Homo sapiens genes: HP, CPA4, BMP10, REN, SOSTDC1, ITLN2, PCDH10, HAND1, ANKRD2, XIRP2, CP

Caption: Relationship between a network of DEGs and the canonical calcium signaling pathway. (A) Differential expression analysis of 23,610 genes and volcano plot representation of DEGs. The negative log10-transformed adjusted p-value was plotted against the log ratios (fold change) between AA and LV. Red dots represent 236 and 105 DEGs in AA and LV, respectively, that show both at least 8-fold changes and high statistical significance (FDR < 0.01). (B) DEGs were categorized into five groups including protein-coding, lincRNA, pseudogene, antisense RNA, and others (processed transcript and sense intronic). Numbers of DEGs in each category are marked on the bar graph. (C) The top scoring IPA network related to DEGs: ‘Cardiovascular System Development and Function, Embryonic development, Organ development’. Up- (red) and down- (green) regulated genes (nodes) are indicated. Orange and blue lines indicate prediction of activation and inhibition, respectively, while gray lines indicate no prediction for direction of changes. Solid and dashed lines represent direct and indirect relations, respectively. Calcium signaling is shown as a pathway that has the highest prediction of activation. CP, canonical pathway. The networks were generated through IPA (QIAGEN Inc., https://www.qiagenbioinformatics.com/products/ingenuity-pathway-analysis).
Paper: Integrative Analysis Revealing Human Heart-Specific Genes and Consolidating Heart-Related Phenotypes. Jinsoo Ahn, et al. Front Genet. 2020;11:777. PMC7438927, F7
Pathway figure: Relationship between a network of DEGs and the canonical calcium signaling pathway
